Reaction: Palmitoyl-CoA + Malonyl-CoA <-> Coenzyme A + CO2 + 3-Oxooctadecanoyl-CoA (SABIO-RK)

Saccharomyces cerevisiae: very-long-chain 3-oxoacyl-CoA synthase (EC 2.3.1.199), ELO1 (P39540). Source: Fatty acid elongation in yeast--biochemical characteristics of the enzyme system and isolation of elongation-defective mutants (PMID 9546663).
  Malonyl-CoA + Palmitoyl-CoA => 3-Oxooctadecanoyl-CoA + CO2 + Coenzyme A; recombinant; pH 6.7, 30 °C; Km(Palmitoyl-CoA) 0.00013 M, concentration(Malonyl-CoA) 0.00025 M, concentration(unknown compound) 1.53 mg/ml, concentration(Palmitoyl-CoA) 0 to 0.00011 M